One lipid class (a kind of Ganglioside GP1c alpha), from SwissLipids.
SMILES: [C@]1(O[C@]([C@@H]([C@H](C1)O)NC(C)=O)([C@@H]([C@H](O)CO)O)[H])(O[C@H]2[C@H]([C@H](O[C@H]([C@@H]2O)O[C@@H]3[C@H]([C@H](O[C@@H]4[C@H](O[C@]5(O[C@]([C@@H]([C@H](C5)O)NC(C)=O)([C@@H]([C@H](O[C@]6(O[C@]([C@@H]([C@H](C6)O)NC(C)=O)([C@@H]([C@@H](CO)O[C@]7(O[C@]([C@@H]([C@H](C7)O)NC(C)=O)([C@@H]([C@@H](CO)O)O)[H])C(=O)[O-])O)[H])C(=O)[O-])CO)O)[H])C([O-])=O)[C@H]([C@H](O[C@@H]8[C@H](O[C@@H](OC[C@@H]([C@@H](/C=C/CCCCCCCCCCCCC)O)NC(=O)*)[C@@H]([C@H]8O)O)CO)O[C@@H]4CO)O)O[C@H](CO[C@]9(O[C@]([C@@H]([C@H](C9)O)NC(C)=O)([C@@H]([C@@H](CO)O)O)[H])C(=O)[O-])[C@@H]3O)NC(C)=O)CO)O)C([O-])=O

This is Ganglioside GP1c alpha (d18:1(4E)).